Organism: Saccharomyces cerevisiae S288C
Source: YeastPathways SGD 22.5

Steps:
1. reaction without a stored equation
2. 4-hydroxyphenylpyruvate + NADH + H+ => (R+)-3-(4-hydroxyphenyl)lactate + NAD+ (EC 1.1.1.110)
   no enzyme is linked to this step in the database
3. reaction without a stored equation
4. 4-coumarate + coenzyme A + ATP => (E)-4-coumaroyl-CoA + AMP + diphosphate (EC 6.2.1.12)
5. (E)-4-coumaroyl-CoA + coenzyme A + H2O + NAD+ <=> H+ + 4-hydroxybenzoyl-CoA + acetyl-CoA + NADH
6. chorismate => 4-hydroxybenzoate + pyruvate (EC 4.1.3.40)
7. reaction without a stored equation
   follows step 5

The pathway described above is: p-hydroxybenzoate biosynthesis

Identifier: PWY3O-1109
Pathway class: 4-Hydroxybenzoate Biosynthesis
Part of: superpathway of ubiquinone biosynthesis
Linked pathways: 4-hydroxybenzoate -> ubiquinol-6 biosynthesis from 4-hydroxybenzoate (eukaryotic); chorismate -> chorismate biosynthesis

Summary:
This is the proposed pathway for p-hydroxybenzoate biosynthesis in S. cerevisiae based on genetic studies and incorporation of radiolabeled intermediates.[PMID 11583838]
